MEPE: innate immunity interactions
Curated in InnateDB. Organism: Homo sapiens.

PLCG1 interacts with MEPE (physical association). peptide array, PMID 17474147